Organism: Homo sapiens

Receptors in cell-cell communication lists:
1. TNFSF13B (Tumor necrosis factor ligand superfamily member 13B): listed by Cellinker (via LIANA)

Ligand: IL1R2
Protein name: Interleukin-1 receptor type 2